Protein N6-(octanoyl)lysine (cpd14953) in ModelSEED biochemistry

formula C8H16NOR, charge 0, mass 143.0; SMILES *NC(=O)CCCCCCC

KEGG C16236

Formed in:
- Octanoyl-ACP + Apoprotein <=> H+ + ACP + Protein N6-(octanoyl)lysine (rxn07580, EC 2.3.1.181)
Consumed in:
- 2 S-Adenosyl-L-methionine + 2 H2S + Protein N6-(octanoyl)lysine <=> 2 L-Methionine + 2 H+ + 2 5'-Deoxyadenosine + Protein N6-(lipoyl)lysine (rxn07581, EC 2.8.1.8)
- 2 S-Adenosyl-L-methionine + 2 S + Protein N6-(octanoyl)lysine <=> 2 L-Methionine + 2 5'-Deoxyadenosine + Protein N6-(lipoyl)lysine (rxn14033, EC 2.8.1.8)
- S-Adenosyl-L-methionine + 2 S + Protein N6-(octanoyl)lysine <=> L-Methionine + H+ + 5'-Deoxyadenosine + Protein N6-(lipoyl)lysine (rxn31528)
- 2 S-Adenosyl-L-methionine + Protein N6-(octanoyl)lysine + 2 S-donor <=> 2 L-Methionine + 2 5'-Deoxyadenosine + Protein N6-(lipoyl)lysine (rxn39856)